Regulon: MalR2 regulon
Species: Clostridium perfringens ATCC 13124
Database: RegPrecise 3
Biological process: Maltose utilization; Maltodextrin utilization
Effector: Maltose
Regulator family: LacI
Regulator locus tag: CPF_0420
Regulog: MalR2 - Clostridia-1
Regulator type: Transcription factor
Regulation mode: repressor
Size: 3 genes in 1 operons
Method: comparative genomics reconstruction; positions are relative to the first gene's start codon

Regulated operons:
- malL-ptsG-rgfB. Site: GTGGGCAAACGTTTGCACAT at -68 (score 5.8). Genes: malL (CPF_0421): Alpha-glucosidase (EC 3.2.1.20); ptsG (CPF_0422): PTS system glucose-specific EIICBA component (EC 2.7.1.69); rgfB (CPF_0423): Exodeoxyribonuclease III (EC 3.1.11.2).
